MNXR131236: carboxypeptidase M

Reaction: Met-enkephalin (MNXM12239) + L-arginine (MNXM739527) = Met-enkephalin-Arg (MNXM168312) + H(+) (MNXM1) + H2O (WATER)
Mass and charge balanced.
Compounds:
- Met-enkephalin (MNXM12239; chebi:189868), C27H35N5O7S, charge 0, SMILES CSCC[C@H](NC(=O)[C@H](CC1=CC=CC=C1)NC(=O)CNC(=O)CNC(=O)[C@@H]([NH3+])CC1=CC=C(O)C=C1)C(=O)[O-]
- L-arginine (MNXM739527; chebi:32682), C6H15N4O2, charge 1, SMILES NC(=[NH2+])NCCC[C@H]([NH3+])C(=O)[O-]
- Met-enkephalin-Arg (MNXM168312; sabiorkM:27586), C33H47N9O8S, charge 0, SMILES CSCC[C@H](N=C(O)[C@H](CC1=CC=CC=C1)N=C(O)CN=C(O)CN=C(O)[C@@H](N)CC1=CC=C(O)C=C1)C(O)=N[C@@H](CCCNC(=N)N)C(=O)O
- H(+) (MNXM1; mnx:PROTON), H, charge 1, SMILES [H+]
- H2O (WATER; mnx:WATER), H2O, charge 0, SMILES [H]O[H]
EC numbers: 3.4.17.12 (carboxypeptidase M)

The same reaction in each source database:
- SABIO-RK 12332: H2O + Met-enkephalin-Arg = L-Arginine + MET-enkephalin
